NCQ 436
Homo sapiens, Comparative Toxicogenomics Database, MeSH C084325

NCQ 436 results in increased activity of protein:
- CASP3, CASP7, CASP9 (PMID 10996300)

Interactions in context:
- benzyloxycarbonyl-valyl-alanyl-aspartic acid analog inhibits the reaction [NCQ 436 results in increased activity of CASP3 protein] (PMID 10996300)
- benzyloxycarbonyl-valyl-alanyl-aspartic acid analog inhibits the reaction [NCQ 436 results in increased activity of CASP7 protein] (PMID 10996300)
- benzyloxycarbonyl-valyl-alanyl-aspartic acid analog inhibits the reaction [NCQ 436 results in increased activity of CASP9 protein] (PMID 10996300)

Effects on cell and tissue processes:
- benzyloxycarbonyl-valyl-alanyl-aspartic acid analog inhibits the reaction [NCQ 436 results in increased apoptotic process], in HL-60 Cells (PMID 10996300)
- NCQ 436 results in increased apoptotic process, in HL-60 Cells (PMID 10996300)
- benzyloxycarbonyl-valyl-alanyl-aspartic acid analog inhibits the reaction [NCQ 436 results in increased nucleic acid phosphodiester bond hydrolysis], in HL-60 Cells (PMID 10996300)
- NCQ 436 results in increased nucleic acid phosphodiester bond hydrolysis, in HL-60 Cells (PMID 10996300)
